# acyl-[acp]  (Acyl carrier protein, acpP, UniProt P0A6A8)

Organism: Escherichia coli K-12

## Reactions it takes part in
LysoPA(18:1(9Z)/0:0) + acyl-[acp]  => DG(22:6(4Z,7Z,10Z,13Z,16Z,19Z)/18:1(11Z)/0:0) + a holo-[acyl-carrier protein] ; catalysed by 1-acylglycerol-3-phosphate O-acyltransferase
Glycerol 3-phosphate + acyl-[acp]  => a holo-[acyl-carrier protein]  + LysoPA(18:1(9Z)/0:0); catalysed by glycerol-3-phosphate acyltransferase
LysoPA(18:1(9Z)/0:0) + acyl-[acp]  => DG(19:1(9Z)/18:1(9Z)/0:0) + a holo-[acyl-carrier protein] ; catalysed by 1-acylglycerol-3-phosphate O-acyltransferase
LysoPA(18:1(9Z)/0:0) + acyl-[acp]  => a holo-[acyl-carrier protein]  + DG(18:1(9Z)/18:1(9Z)/0:0); catalysed by 1-acylglycerol-3-phosphate O-acyltransferase

## Function
Carrier of the growing fatty acid chain in fatty acid biosynthesis.